# Tph2+Slc6a4
Organism: Mus musculus

Receptors in cell-cell communication lists:
Htr1a (5-hydroxytryptamine receptor 1A): listed by CellChatDB v2; 5-HT signalling; non-protein signaling; PMID 23328530
Htr1b (5-hydroxytryptamine receptor 1B): listed by CellChatDB v2; 5-HT signalling; non-protein signaling; PMID 23328530
Htr1d (5-hydroxytryptamine receptor 1D): listed by CellChatDB v2; 5-HT signalling; non-protein signaling; PMID 23328530
Htr1e: listed by CellChatDB v2; 5-HT signalling; non-protein signaling; PMID 23328530
Htr1f (5-hydroxytryptamine receptor 1F): listed by CellChatDB v2; 5-HT signalling; non-protein signaling; PMID 23328530
Htr2a (5-hydroxytryptamine receptor 2A): listed by CellChatDB v2; 5-HT signalling; non-protein signaling; PMID 23328530
Htr2b (5-hydroxytryptamine receptor 2B): listed by CellChatDB v2; 5-HT signalling; non-protein signaling; PMID 23328530
Htr2c (5-hydroxytryptamine receptor 2C): listed by CellChatDB v2; 5-HT signalling; non-protein signaling; PMID 23328530
Htr3a+Htr3b: listed by CellChatDB v2; 5-HT signalling; non-protein signaling; PMID 23328530
Htr4 (5-hydroxytryptamine receptor 4): listed by CellChatDB v2; 5-HT signalling; non-protein signaling; PMID 23328530
Htr5a (5-hydroxytryptamine receptor 5A): listed by CellChatDB v2; 5-HT signalling; non-protein signaling; PMID 23328530
Htr6 (5-hydroxytryptamine receptor 6): listed by CellChatDB v2; 5-HT signalling; non-protein signaling; PMID 23328530
Htr7 (5-hydroxytryptamine receptor 7): listed by CellChatDB v2; 5-HT signalling; non-protein signaling; PMID 23328530